Vitamin E biosynthesis

Organism: Oryza sativa
Source: Plant Reactome R-OSA-1119287; GO: vitamin E biosynthetic process (GO:0010189)

Vitamin E biosynthesis is initiated in the plant’s cytoplasm, but, except for the first step, biosynthesis takes place in the plastids. The necessary enzymes are localized at the inner membrane of chloroplast (Fritsche et al., 2017). Tocopherol (Vit. E) synthesis is initiated by homogentisate phytyltransferase (HPT) that condense homogentisate (HGA) and phytyl pyrophosphate (PPP). The condensation reaction between HGA and polyprenyl pyrophosphate produces 2-methyl-6-phytyl-1,4-benzoquinol (MPBQ), or can be direct precursors of δ- and β-tocopherols, or can alternatively be methylated by a methyltransferase (MT/VTE3). The products of the later reaction are prenylated dimethyl-benzoquinols, namely 2,3-dimethyl-6-phytyl-1,4-benzoquinol (DMPBQ) which further cyclized by the tocopherol cyclase (TC/VTE1) to γ-tocopherol. The final step of Vit. E biosynthesis consists of the methylation of γ- and δ-tocopherols into α- and β-tocopherols (Mène-Saffrané 2017).
Evidence (PubMed): 12897790, 21318489, 29194404, 29295607

Part of: Cofactor biosyntheses

Steps, following the curated links (steps without a link are placed after those that make their inputs):

1. Conversion of HPP to HGTA
Inputs: HPP + O2
Outputs: CO2 + HGTA
Compartment: cytosol
Enzyme or catalyst: 4-hydroxylphenyl pyruvate dehydrogenase/glyoxalase family protein (Os02g0168100), 4-hydroxyphenylpyruvate dioxygenase activity (EC 1.13.11.27)
P-hydroxyphenylpyruvate is converted into homogentisate by enzymatic activity of 4-hydroxyphenylpyruvate dioxygenase.
Where:
  HPP = 3-(4-hydroxyphenyl)pyruvate
  HGTA = homogentisate
Follows, from another pathway: Tyrosine aminotransferase (in tyrosine degradation I)
Followed by: step 2
Leads on, in another pathway, to: Homogentisate 1,2-dioxygenase (in tyrosine degradation I)

2. Conversion of HGTA to MPBQ
Inputs: HGTA [chloroplast stroma] + phytyl-PP [chloroplast stroma]
Outputs: 2-methyl-6-phytyl-1,4-benzoquinone [chloroplast stroma] + CO2 [chloroplast] + PPi [chloroplast]
Enzyme or catalyst: HPT1 [chloroplast inner membrane], homogentisate phytyltransferase activity (EC 2.5.1.115)
Homogentisate is converted into 2-methyl-6-phytyl-1,4-benzoquinone by enzymatic activity of homogentisate phytyltransferase.
Where:
  phytyl-PP = (E)-3,7,11,15-tetramethylhexadec-2-en-1-yl diphosphate
  2-methyl-6-phytyl-1,4-benzoquinone = (R,R)-2-methyl-6-phytylhydroquinone
Evidence (PubMed): 12897790
Followed by: step 3, step 6

3. Conversion of MPBQ to DMPBQ
Inputs: 2-methyl-6-phytyl-1,4-benzoquinone + AdoMet
Outputs: 2,3-dimethyl-6-phytyl-1,4-benzoquinone + AdoHcy
Compartment: chloroplast stroma
Enzyme or catalyst: MPBQ methyltransferase (ARSM2) [chloroplast inner membrane], methyltransferase activity (EC 2.1.1)
2-methyl-6-phytyl-1,4-benzoquinone is converted into 2,3-dimethyl-6-phytyl-1,4-benzoquinone by enzymatic activity of 2-methyl-6-solanyl-1,4-benzoquinone methyltransferase.
Where:
  AdoMet = S-adenosyl-L-methionine zwitterion
  2,3-dimethyl-6-phytyl-1,4-benzoquinone = (R,R)-2,3-dimethyl-6-phytylhydroquinone
  AdoHcy = S-adenosyl-L-homocysteine zwitterion
Followed by: step 4

4. Conversion of DMPBQ to gamma-tocopherol
Inputs: 2,3-dimethyl-6-phytyl-1,4-benzoquinone
Outputs: gamma-tocopherol
Compartment: chloroplast stroma
Enzyme or catalyst: 2,3-dimethyl-6-phytyl-1,4-benzoquinone cyclase (VTE1), tocopherol cyclase activity (EC 5.5.1.24)
2,3-dimethyl-6-phytyl-1,4-benzoquinone is converted into gamma-tocopherol by enzymatic activity of 2,3-dimethyl-6-phytyl-1,4-benzoquinone cyclase.
Followed by: step 5

5. Conversion of gamma-tocopherol to alpha-tocopherol
Inputs: AdoMet + gamma-tocopherol
Outputs: AdoHcy + alpha-tocopherol
Compartment: chloroplast stroma
Enzyme or catalyst: delta-tocopherol methyltransferase (VTE4), tocopherol C-methyltransferase activity (EC 2.1.1.95)
Gamma-tocopherol is converted into alpha-tocopherol by enzymatic activity of an unknown gene product.
Where:
  alpha-tocopherol = (R,R,R)-alpha-tocopherol

6. Conversion of MPBQ to delta-tocopherol
Inputs: 2-methyl-6-phytyl-1,4-benzoquinone
Outputs: delta-tocopherol
Compartment: chloroplast stroma
Enzyme or catalyst: 2,3-dimethyl-6-phytyl-1,4-benzoquinone cyclase (VTE1), tocopherol cyclase activity (EC 5.5.1.24)
2-methyl-6-phytyl-1,4-benzoquinone is converted into delta-tocopherol by enzymatic activity of 2,3-dimethyl-6-phytyl-1,4-benzoquinone cyclase.
Followed by: step 7

7. Conversion of delta-tocopherol to beta-tocopherol
Inputs: delta-tocopherol + AdoMet
Outputs: beta-tocopherol + AdoHcy
Compartment: chloroplast stroma
Enzyme or catalyst: delta-tocopherol methyltransferase (VTE4), tocopherol C-methyltransferase activity (EC 2.1.1.95)
Delta-tocopherol is converted into Beta-tocopherol by enzymatic activity of an unknown gene product.

8. Translocation of HGTA
Inputs: HGTA [cytosol]
Outputs: HGTA [chloroplast stroma]

Participating genes (5): ARSM2, HPT1, Os02g0168100, VTE1, VTE4